Organism: Shewanella amazonensis (strain ATCC BAA-1098 / SB2B)

Sub-pathway: L-glutamate 5-semialdehyde from L-glutamate
Step 1 of 2: Glutamate 5-kinase, gene proB (Sama_2516), UniProt A1S8L2, EC 2.7.2.11
  L-glutamate + ATP = L-glutamyl 5-phosphate + ADP [RHEA:14877]
  Location: Cytoplasm
  Evidence for the pathway: by sequence model
Step 2 of 2: Gamma-glutamyl phosphate reductase, gene proA (Sama_2515), UniProt A1S8L1, EC 1.2.1.41
  L-glutamate 5-semialdehyde + phosphate + NADP(+) = L-glutamyl 5-phosphate + NADPH + H(+) [RHEA:19541]
  Location: Cytoplasm
  Evidence for the pathway: by sequence model

Pathway: L-proline biosynthesis (amino-acid biosynthesis) in Shewanella amazonensis (strain ATCC BAA-1098 / SB2B).
